NLRP3 (NLR family pyrin domain containing 3)
Homo sapiens, CollecTRI2

Regulator class: candidate transcription cofactor
Content: signed links from curated resources and from text mining of abstracts (ExTRI2); counts in brackets are statements of an increase or a decrease

Activated targets (203):
- ACAN: ExTRI2; PMID 35225151
- ACTA1: ExTRI2 (2 up, 0 down); PMID 33714286, 34969174, 23264657
- ACTA2: ExTRI2 (2 up, 0 down); PMID 32758727, 23264657, 29929367
- ADAMTS4: ExTRI2; PMID 35225151
- ADAMTS5: ExTRI2; PMID 35225151
- ADGRE1: ExTRI2; PMID 27583382
- ADK: ExTRI2; PMID 34797502
- AICDA: ExTRI2; PMID 35082538, 36395369, 34249981, 31777803
- AIF1: ExTRI2; PMID 31555091
- AKR1B1: ExTRI2; PMID 28938395
- ALG5: ExTRI2; PMID 37815748
- ANPEP: ExTRI2 (3 up, 0 down); PMID 32973459
- APP: ExTRI2; PMID 32879205, 28984607
- AR (androgen receptor): ExTRI2; PMID 32758727
- AVP: ExTRI2 (2 up, 0 down); PMID 3035894, 2950334
- BAK1: ExTRI2; PMID 34856474
- CALCA: ExTRI2 (2 up, 0 down); PMID 37377770, 30971286
- CASP1: ExTRI2 (135 up, 11 down); PMID 16546100, 19362023, 23305783, 26884953, 19161412, 30015880, 33187650, 34930938 and 136 more
- CASP7: ExTRI2 (2 up, 0 down); PMID 37815748, 18667412
- CASP8: ExTRI2; PMID 26891693
- CAV1: ExTRI2; PMID 33558888
- CCDC50: ExTRI2; PMID 35620989
- CCL2: ExTRI2 (8 up, 4 down); PMID 29573749, 31551515, 33526807, 36775381, 36586012, 34899311, 33156339, 37260746 and 3 more
- CCL5: ExTRI2 (3 up, 0 down); PMID 26305961, 20682587, 38062129
- CCN2: ExTRI2 (2 up, 1 down); PMID 38217790, 30098377, 32758727
- CCNA2: ExTRI2; PMID 31285857
- CCND1 (cyclin D1): ExTRI2 (3 up, 0 down); PMID 29059152, 28656530, 31285857
- CCR5: ExTRI2; PMID 26305961
- CCR7: ExTRI2; PMID 36450446
- CD14: ExTRI2; PMID 35101458
- CD200: ExTRI2 (3 up, 0 down); PMID 20833375
- CD274: ExTRI2 (4 up, 0 down); PMID 38116060, 35631400
- CD40: ExTRI2; PMID 32854770
- CD44: ExTRI2; PMID 36085346
- CDH2: ExTRI2 (2 up, 0 down); PMID 37304662, 29716544
- CHI3L1: ExTRI2; PMID 38092312
- CLIC4: ExTRI2; PMID 33585442
- CLOCK: ExTRI2; PMID 24696144, 35743288, 9224376
- CNBP: ExTRI2; PMID 26698881
- COL1A1: ExTRI2 (2 up, 0 down); PMID 31551515, 31996485
- COL2A1: ExTRI2; PMID 35225151
- COL4A3: ExTRI2; PMID 31551515
- COL6A3: ExTRI2; PMID 31551515
- CRP: ExTRI2; PMID 34217687, 30761006
- CSF2: ExTRI2; PMID 30333233
- CSH2: ExTRI2 (2 up, 0 down); PMID 3100578, 2583047
- CTNNB1: ExTRI2; PMID 32758727
- CTSB: ExTRI2 (4 up, 0 down); PMID 35569374, 37384401, 35966002
- CXCL10: ExTRI2 (2 up, 0 down); PMID 26305961, 38062129
- CXCL12: ExTRI2 (2 up, 0 down); PMID 32801831
- CXCL16: ExTRI2; PMID 34487815
- CXCL3: ExTRI2 (3 up, 2 down); PMID 19258328, 21952942, 23636457, 32801831
- CXCL6: ExTRI2; PMID 32801831
- CXCL8: ExTRI2 (7 up, 0 down); PMID 31551515, 34603464, 25467233, 30092684, 35188323, 37260746
- CXCR3: ExTRI2; PMID 26305961
- CYBB: ExTRI2 (2 up, 0 down); PMID 32070376, 37979447
- CYP11A1: ExTRI2; PMID 32758727
- CYP11B2: ExTRI2; PMID 9888506
- CYP19A1: ExTRI2 (2 up, 0 down); PMID 32758727
- DEFB1 (defensin beta 1): ExTRI2; PMID 37759520
- DEFB4A: ExTRI2 (3 up, 0 down); PMID 25467233, 32184085
- DEFB4B: ExTRI2; PMID 37759520
- DGAT1: ExTRI2; PMID 32977490
- DNMT1: ExTRI2; PMID 31838136
- EGF: ExTRI2 (3 up, 0 down); PMID 36343453
- EIF2AK2: ExTRI2; PMID 38068904
- ELAVL1: ExTRI2; PMID 32968928
- EPS8 (EGFR pathway substrate 8, signaling adaptor): ExTRI2; PMID 32595041
- FASN: ExTRI2; PMID 30315247, 34173812
- FBXO32: ExTRI2; PMID 34537816
- FCGR1A (Fc gamma receptor Ia): ExTRI2; PMID 21438869
- FGL2: ExTRI2; PMID 35749999
- FN1: ExTRI2; PMID 37304662
- FOS: ExTRI2 (3 up, 0 down); PMID 36795624, 37377770, 30971286
- FOXO1: ExTRI2 (2 up, 0 down); PMID 37160715, 33011160
- FSHR: ExTRI2; PMID 32758727
- GANAB: ExTRI2; PMID 37815748
- GCG: ExTRI2 (2 up, 0 down); PMID 31632284
- GJD2 (gap junction protein delta 2): ExTRI2 (2 up, 0 down); PMID 26084632
- GLP1R: ExTRI2; PMID 37497884
- GNAI3: ExTRI2 (4 up, 0 down); PMID 9792814
- GOLPH3: ExTRI2 (2 up, 0 down); PMID 36378718, 36334342
- GPBAR1: ExTRI2; PMID 36755021
- GPR146: ExTRI2; PMID 36638952
- GRIN2B: ExTRI2; PMID 34704719
- GRPR: ExTRI2; PMID 36876522
- GSDMD: ExTRI2 (17 up, 2 down); PMID 32480011, 35217818, 36045672, 35869728, 38030687, 37852118, 35396386, 30596757 and 12 more
- HDAC1: ExTRI2; PMID 37207962
- HIF1A: ExTRI2 (3 up, 1 down); PMID 36847822, 32904641, 33345685, 35979583, 35101458
- HMGB1: ExTRI2 (20 up, 1 down); PMID 30853521, 34539383, 35811022, 32306544, 29884910, 29545090, 36999514, 32850832 and 7 more
- HMGCR: ExTRI2; PMID 34173812
- HMOX1: ExTRI2 (2 up, 0 down); PMID 37633650, 32936353
- HSD3B1: ExTRI2; PMID 7588323
- HSD3B2: ExTRI2; PMID 37815748
- HSP90AA1: ExTRI2 (3 up, 0 down); PMID 36343453
- HSPA1B: ExTRI2; PMID 38003543
- ICAM1: ExTRI2 (4 up, 0 down); PMID 32305963, 36459036, 31571967, 33269624
- IFNG: ExTRI2 (3 up, 0 down); PMID 21217695, 20574004, 30105037
- IL10 (interleukin 10): ExTRI2 (10 up, 2 down); PMID 32385413, 27225830, 27610005, 36586012, 29847790, 38070595, 28289409, 36883625 and 2 more
- IL12B: ExTRI2; PMID 27610005
- IL13: ExTRI2 (3 up, 1 down); PMID 34726583, 32716024, 32564937, 33015616
- IL17A: ExTRI2 (5 up, 2 down); PMID 24082072, 27610005, 32086822, 20574004, 34204511, 37455114
- IL18: ExTRI2 (85 up, 11 down); PMID 21217695, 27912077, 36907112, 31827916, 35090521, 22484808, 26884953, 25281528 and 99 more
- IL1A: ExTRI2 (8 up, 1 down); PMID 33272570, 12483741, 27343554, 17982111, 20060594, 38168343, 28761045, 25814341 and 4 more
- IL1B: ExTRI2 (565 up, 37 down); PMID 29263464, 36677551, 29248877, 32293543, 28164132, 34801938, 35854395, 26744177 and 553 more
- IL1R1: ExTRI2; PMID 31935195
- IL33: ExTRI2 (14 up, 0 down); PMID 34561424, 33027646, 30333233, 37615401, 36859530, 36990300, 22323538, 34380770
- IL4 (interleukin 4): ExTRI2 (13 up, 3 down); PMID 29626160, 34220814, 26098997, 30260469, 32564937, 28289409, 26484275, 34726583 and 1 more
- IL5: ExTRI2; PMID 34726583
- IL6: ExTRI2 (18 up, 6 down); PMID 31551515, 35985421, 31453709, 35563719, 20682587, 27543123, 25467233, 28431925 and 17 more
- ITGAM: ExTRI2 (2 up, 0 down); PMID 32070376, 27583382
- ITGAX: ExTRI2; PMID 27583382
- ITGB2: ExTRI2; PMID 37371830
- KCNA5: ExTRI2; PMID 33523143
- KL: ExTRI2; PMID 37261217
- LAPTM4A: ExTRI2; PMID 32977490
- LCN2: ExTRI2 (2 up, 1 down); PMID 36870601, 34359830, 31017981
- LGALS1: ExTRI2 (2 up, 0 down); PMID 2583047, 3100578
- LGALS3: ExTRI2 (3 up, 0 down); PMID 31597705, 36402251, 36449214
- MAP1LC3B: ExTRI2; PMID 32294266
- MAP3K14: ExTRI2; PMID 37249802
- MAP3K5: ExTRI2; PMID 36999514
- MAP3K7: ExTRI2 (2 up, 0 down); PMID 38205342, 33549727
- MAPK1: ExTRI2; PMID 30971286
- MAPT: ExTRI2 (2 up, 0 down); PMID 31748742, 30721409
- MEG3 (maternally expressed 3): ExTRI2; PMID 34326697
- MIF: ExTRI2 (2 up, 0 down); PMID 32003282
- MIR326: ExTRI2 (2 up, 0 down); PMID 32968928
- MMP13: ExTRI2 (3 up, 0 down); PMID 36087742, 35225151, 22933232
- MMP2: ExTRI2 (3 up, 0 down); PMID 31551515, 37386638, 37958819, 36866548
- MMP8: ExTRI2; PMID 35915511
- MMP9: ExTRI2 (11 up, 1 down); PMID 25548278, 31270454, 23264657, 36087742, 32223388, 26968633, 35869728, 37717465 and 1 more
- MPO: ExTRI2 (3 up, 1 down); PMID 24273204, 30387131, 37666389
- MUC5AC: ExTRI2 (3 up, 0 down); PMID 35227133, 29906464, 34868022
- NADK2: ExTRI2; PMID 36631013
- NELFCD: ExTRI2; PMID 30622742
- NLRP1: ExTRI2 (2 up, 1 down); PMID 30053645, 25404286, 35813499
- NOS1: ExTRI2; PMID 11829529
- NOS2 (nitric oxide synthase 2): ExTRI2 (3 up, 0 down); PMID 33399849, 35151118, 32088201, 27924425, 11829529
- NOX4: ExTRI2 (2 up, 0 down); PMID 30098377
- OLR1: ExTRI2; PMID 28084571
- P2RX7: ExTRI2 (4 up, 3 down); PMID 27221966, 34526512, 30053645, 32374168, 32151957
- P4HB: ExTRI2; PMID 16150729
- PCNA: ExTRI2; PMID 29262411
- PCSK9: ExTRI2 (2 up, 0 down); PMID 32641981, 35930089
- PDGFRB: ExTRI2 (3 up, 0 down); PMID 32973459
- PDPK1: ExTRI2; PMID 35101458
- PIEZO1: ExTRI2 (3 up, 0 down); PMID 36361825
- POMC: ExTRI2 (3 up, 0 down); PMID 2822525
- PON1: ExTRI2; PMID 18314464
- PRKD1: ExTRI2; PMID 34767572
- PRL: ExTRI2; PMID 33974557
- PTEN: ExTRI2; PMID 30015880
- PTGES: ExTRI2; PMID 28628921
- PTGS2: ExTRI2 (5 up, 1 down); PMID 25467233, 33634989, 28628921, 27321752, 18656551
- PTK2B: ExTRI2; PMID 37815748
- PTPA: ExTRI2; PMID 34518217
- PYCARD: ExTRI2 (16 up, 2 down); PMID 33187650, 36907112, 26893104, 36427814, 33182054, 30021379, 35298317, 31037898 and 15 more
- REN: ExTRI2 (2 up, 2 down); PMID 940284, 7700015, 744170
- RHOA (ras homolog family member A): ExTRI2; PMID 31835087
- RNASE7: ExTRI2; PMID 37759520
- S100A10: ExTRI2; PMID 28151471
- S100A8: ExTRI2; PMID 31551515
- S100A9: ExTRI2; PMID 31551515
- S1PR1: ExTRI2; PMID 35854395
- SELL: ExTRI2; PMID 18638431
- SELP: ExTRI2; PMID 33116771
- SERBP1: ExTRI2; PMID 30389501
- SERPINH1: ExTRI2; PMID 35963424
- SLC2A1: ExTRI2; PMID 38070595
- SMAD4 (SMAD family member 4): ExTRI2; PMID 37175608
- SMN1: ExTRI2; PMID 38217790
- SNAI1: ExTRI2; PMID 26968633
- SNCA: ExTRI2 (3 up, 0 down); PMID 37349821, 33169332
- SOCS3: ExTRI2; PMID 25431838
- SPDEF: ExTRI2 (2 up, 0 down); PMID 31278375
- SPP1: ExTRI2; PMID 36085346
- SREBF2: ExTRI2; PMID 37777030, 33675822
- STAT3: ExTRI2 (2 up, 0 down); PMID 36064035, 22848390, 25548278
- STAT6: ExTRI2; PMID 31278375
- STC1: ExTRI2; PMID 24307525
- STS: ExTRI2 (6 up, 1 down); PMID 37777030, 35832027, 32504759, 32758727, 34381021, 35247698, 35101458, 36387353 and 1 more
- TFF3: ExTRI2; PMID 32184085
- TGFA: ExTRI2 (3 up, 0 down); PMID 36343453
- TGFB1: ExTRI2 (6 up, 2 down); PMID 12190114, 35838447, 30098377, 32758727, 33156339, 35434849, 32854770
- TJP2: ExTRI2; PMID 31733211
- TLR4: ExTRI2 (4 up, 4 down); PMID 30159587, 31551515, 34652636, 28939830, 33007730, 35101458, 29720937
- TLR9: ExTRI2; PMID 28939830
- TNC: ExTRI2; PMID 34271086
- TNF: ExTRI2 (22 up, 6 down); PMID 30053645, 33526807, 36775381, 31551515, 36362011, 20682587, 25467233, 36096349 and 22 more
- TP53: ExTRI2; PMID 36746533
- TPPP3: ExTRI2; PMID 33877580
- TREM1: ExTRI2; PMID 36331009
- TRIM63: ExTRI2; PMID 34537816
- TSLP: ExTRI2 (2 up, 0 down); PMID 30333233, 35020848
- TXNIP: ExTRI2 (8 up, 1 down); PMID 30098377, 33812251, 31711983, 26196303, 32892306, 25791922, 36527131, 37167014 and 1 more
- ULK1: ExTRI2; PMID 37815748
- UMOD: ExTRI2; PMID 22997256
- USP47: ExTRI2; PMID 35678979
- VCAM1: ExTRI2 (5 up, 0 down); PMID 29573749, 32305963, 31571967, 36717098, 33269624
- VEGFA: ExTRI2 (5 up, 1 down); PMID 32904641, 32529750, 29146733
- VIM: ExTRI2 (2 up, 1 down); PMID 26968633, 37304662, 29716544
- VPS35 (VPS35 retromer complex component): ExTRI2; PMID 36378718

Repressed targets (91):
- CLDN1 (claudin 1): ExTRI2 (0 up, 3 down); PMID 25715986
- MBP (myelin basic protein): ExTRI2; PMID 35020848
- HK1 (hexokinase 1): ExTRI2 (1 up, 1 down); PMID 37001609, 36772986
- HGF (hepatocyte growth factor): ExTRI2; PMID 24823805
- AKT1 (AKT serine/threonine kinase 1): ExTRI2 (1 up, 1 down); PMID 35101458, 34387860
- SIRT1 (sirtuin 1): ExTRI2 (1 up, 3 down); PMID 32538180, 35910360, 31625260, 31520990
- FLG2 (filaggrin 2): ExTRI2; PMID 34313166
- FOXP3 (forkhead box P3): ExTRI2 (0 up, 4 down); PMID 36883625, 31597697
- SOD2 (superoxide dismutase 2): ExTRI2; PMID 28584055
- ADIPOQ (adiponectin, C1Q and collagen domain containing): ExTRI2; PMID 31625260
- SIK1 (salt inducible kinase 1): ExTRI2; PMID 36529965
- MMP7 (matrix metallopeptidase 7): ExTRI2; PMID 27732661
- MAF (MAF bZIP transcription factor): ExTRI2; PMID 26484275
- OCLN (occludin): ExTRI2 (1 up, 1 down); PMID 34416350, 30952009
- LEP (leptin): ExTRI2; PMID 31625260
- PPARA (peroxisome proliferator activated receptor alpha): ExTRI2; PMID 31603987
- SOX9 (SRY-box transcription factor 9): ExTRI2; PMID 25302486
- AQP2 (aquaporin 2): ExTRI2 (0 up, 2 down); PMID 32929357
- CDH1 (cadherin 1): ExTRI2 (0 up, 4 down); PMID 27912077, 37304662, 26968633, 29716544
- GJA1 (gap junction protein alpha 1): ExTRI2 (1 up, 2 down); PMID 37413902, 37455625, 37770948
- PDCD4 (programmed cell death 4): ExTRI2 (1 up, 1 down); PMID 38183433
- WWP1 (WW domain containing E3 ubiquitin protein ligase 1): ExTRI2; PMID 35508474
- PPARGC1A (PPARG coactivator 1 alpha): ExTRI2; PMID 31453709
- FOXP1 (forkhead box P1): ExTRI2 (1 up, 1 down); PMID 35180562, 37148866
- PROS1 (protein S): ExTRI2; PMID 31111330
- CARD9 (caspase recruitment domain family member 9): ExTRI2; PMID 34769321
- PLTP (phospholipid transfer protein): ExTRI2; PMID 16520487
- IL22RA2 (interleukin 22 receptor subunit alpha 2): ExTRI2; PMID 23075849
- IRF3 (interferon regulatory factor 3): ExTRI2; PMID 33741346
- AIM2 (absent in melanoma 2): ExTRI2 (0 up, 4 down); PMID 36529965, 32239449, 34628598, 30097755, 35813499
- IGKV1-27 (immunoglobulin kappa variable 1-27): ExTRI2; PMID 29665074
- AGTR1 (angiotensin II receptor type 1): ExTRI2 (0 up, 2 down); PMID 7588378, 8194473
- CASP3 (caspase 3): ExTRI2 (2 up, 2 down); PMID 23636457, 28274860, 31037898, 30031125
- NFE2L2 (NFE2 like bZIP transcription factor 2): ExTRI2 (1 up, 3 down); PMID 37872361, 31870428, 30466029, 36435361, 35132999
- HABP2 (hyaluronan binding protein 2): ExTRI2 (1 up, 1 down); PMID 35811022
- SMAD3 (SMAD family member 3): ExTRI2; PMID 30098377
- SREBF1 (sterol regulatory element binding transcription factor 1): ExTRI2 (1 up, 1 down); PMID 36529965, 30389501
- ARG1 (arginase 1): ExTRI2 (0 up, 2 down); PMID 31063235, 31843468
- MIR503HG (MIR503 host gene): ExTRI2; PMID 35707534
- PLA2R1 (phospholipase A2 receptor 1): ExTRI2 (1 up, 1 down); PMID 37302862, 36698326
- SLC12A1 (solute carrier family 12 member 1): ExTRI2 (0 up, 4 down); PMID 29100270
- IGF1 (insulin like growth factor 1): ExTRI2 (1 up, 1 down); PMID 35225151, 31625260
- ABCA13 (ATP binding cassette subfamily A member 13): ExTRI2; PMID 30371306
- TH (tyrosine hydroxylase): ExTRI2 (2 up, 1 down); PMID 34350239, 34899311
- TBK1 (TANK binding kinase 1): ExTRI2; PMID 33741346
- LCAT (lecithin-cholesterol acyltransferase): ExTRI2; PMID 575476, 23479335
- BCL2 (BCL2 apoptosis regulator): ExTRI2 (2 up, 1 down); PMID 25548278, 29069583
- TJP1 (tight junction protein 1): ExTRI2 (2 up, 4 down); PMID 34664178, 25715986, 30859754, 31733211
- BECN1 (beclin 1): ExTRI2 (1 up, 3 down); PMID 29069583, 32294266, 33345685
- KHDRBS1 (KH RNA binding domain containing, signal transduction associated 1): ExTRI2 (0 up, 2 down); PMID 29069583
- UCP1 (uncoupling protein 1): ExTRI2; PMID 31453709
- CAT (catalase): ExTRI2; PMID 35940876
- IRS1 (insulin receptor substrate 1): ExTRI2 (0 up, 2 down); PMID 26166692
- MIR182 (microRNA 182): ExTRI2; PMID 36905318
- GAP43 (growth associated protein 43): ExTRI2; PMID 35605331
- PEX11B (peroxisomal biogenesis factor 11 beta): ExTRI2; PMID 35940876
- APOE (apolipoprotein E): ExTRI2; PMID 30948502
- IDO1 (indoleamine 2,3-dioxygenase 1): ExTRI2; PMID 33098156
- NEK7 (NIMA related kinase 7): ExTRI2 (1 up, 1 down); PMID 36404209, 32881354, 34217992
- RELA (RELA proto-oncogene, NF-kB subunit): ExTRI2 (1 up, 1 down); PMID 14662828, 29769161, 33007730
- NAMPT (nicotinamide phosphoribosyltransferase): ExTRI2; PMID 28370493
- TRIM40 (tripartite motif containing 40): ExTRI2; PMID 34763147
- RBCK1 (RANBP2-type and C3HC4-type zinc finger containing 1): ExTRI2; PMID 36702106
- MIR223 (microRNA 223): ExTRI2; PMID 32966618
- CIDEA (cell death inducing DFFA like effector a): ExTRI2; PMID 31453709
- TRIM31 (tripartite motif containing 31): ExTRI2; PMID 35985421
- GDF3 (growth differentiation factor 3): ExTRI2; PMID 28953873
- SIRT3 (sirtuin 3): ExTRI2 (1 up, 1 down); PMID 37429494, 36811746
- GPT (glutamic--pyruvic transaminase): ExTRI2 (1 up, 1 down); PMID 28623127, 24453428
- CLDN5 (claudin 5): ExTRI2; PMID 34416350
- PPARG (peroxisome proliferator activated receptor gamma): ExTRI2 (1 up, 1 down); PMID 28939830, 31453709
- TNFRSF11B (TNF receptor superfamily member 11b): ExTRI2; PMID 27665233
- BDNF (brain derived neurotrophic factor): ExTRI2 (1 up, 1 down); PMID 30818045, 31182681
- MAP1LC3A (microtubule associated protein 1 light chain 3 alpha): ExTRI2 (0 up, 2 down); PMID 29069583
- NOS3 (nitric oxide synthase 3): ExTRI2 (1 up, 6 down); PMID 35618036, 33529913, 34173703, 30186184, 32239396
- CASP9 (caspase 9): ExTRI2; PMID 31037898
- CXCR4 (C-X-C motif chemokine receptor 4): ExTRI2 (1 up, 1 down); PMID 36450446, 32801831
- NPHS1 (NPHS1 adhesion molecule, nephrin): ExTRI2 (1 up, 4 down); PMID 28052869, 31703838, 29891042, 29998123
- MAOA (monoamine oxidase A): ExTRI2; PMID 28953873
- NCAM1 (neural cell adhesion molecule 1): ExTRI2; PMID 35605331
- NPHS2 (NPHS2 stomatin family member, podocin): ExTRI2 (1 up, 1 down); PMID 28052869, 29998123
- HCAR2 (hydroxycarboxylic acid receptor 2): ExTRI2; PMID 29937375
- GPX4 (glutathione peroxidase 4): ExTRI2; PMID 36989949
- NLRC4 (NLR family CARD domain containing 4): ExTRI2 (1 up, 2 down); PMID 32342103, 30097755, 37575265, 34628598, 35813499
- ABCA1 (ATP binding cassette subfamily A member 1): ExTRI2 (0 up, 2 down); PMID 29937375, 33675822
- IRAK3 (interleukin 1 receptor associated kinase 3): ExTRI2 (1 up, 2 down); PMID 35280657
- IFNB1 (interferon beta 1): ExTRI2 (1 up, 1 down); PMID 20682587, 33741346
- BNIP3 (BCL2 interacting protein 3): ExTRI2; PMID 33345685
- BAX (BCL2 associated X, apoptosis regulator): ExTRI2 (1 up, 1 down); PMID 29069583, 34856474
- RETNLB (resistin like beta): ExTRI2; PMID 31843468
- COL1A2 (collagen type I alpha 2 chain): ExTRI2; PMID 1659542

Targets with no sign in the literature, given a positive sign by the database's default rules (24):
- CA2 (carbonic anhydrase 2): ExTRI2; PMID 34003636
- CARD8 (caspase recruitment domain family member 8): ExTRI2; PMID 27446957
- CYP17A1 (cytochrome P450 family 17 subfamily A member 1): ExTRI2; PMID 7588323
- DNAH8 (dynein axonemal heavy chain 8): ExTRI2; PMID 29118366
- GP1BA (glycoprotein Ib platelet subunit alpha): ExTRI2; PMID 29794149
- GP6 (glycoprotein VI platelet): ExTRI2; PMID 29794149
- GPR4 (G protein-coupled receptor 4): ExTRI2; PMID 34293432
- IL18R1 (interleukin 18 receptor 1): ExTRI2; PMID 38146798
- IL1R2 (interleukin 1 receptor type 2): ExTRI2; PMID 38146798
- INS (insulin): ExTRI2; PMID 31432628
- KCNK6 (potassium two pore domain channel subfamily K member 6): ExTRI2; PMID 34341510
- KHSRP (KH-type splicing regulatory protein): ExTRI2; PMID 36362011
- MAVS (mitochondrial antiviral signaling protein): ExTRI2; PMID 25457352
- MICA (MHC class I polypeptide-related sequence A): ExTRI2; PMID 34502191
- MIR381 (microRNA 381): ExTRI2; PMID 37556466
- NINJ1 (ninjurin 1): ExTRI2; PMID 38030687
- NOD1 (nucleotide binding oligomerization domain containing 1): ExTRI2; PMID 26744177
- NOD2 (nucleotide binding oligomerization domain containing 2): ExTRI2; PMID 27446957
- NR1H3 (nuclear receptor subfamily 1 group H member 3): ExTRI2; PMID 30371306
- NR1H4 (nuclear receptor subfamily 1 group H member 4): ExTRI2; PMID 37997375
- NR3C1 (nuclear receptor subfamily 3 group C member 1): ExTRI2; PMID 25938942
- PFKFB3 (6-phosphofructo-2-kinase/fructose-2,6-biphosphatase 3): ExTRI2; PMID 30858427
- PRKAB1 (protein kinase AMP-activated non-catalytic subunit beta 1): ExTRI2; PMID 25446924
- TNFSF10 (TNF superfamily member 10): ExTRI2; PMID 32566090
